Pathway figure: The possible mechanisms of CRI enhancing insulin action and insulin signaling were shown in figure
Paper: Chromium–Insulin Reduces Insulin Clearance and Enhances Insulin Signaling by Suppressing Hepatic Insulin-Degrading Enzyme and Proteasome Protein Expression in KKAy Mice. Zhong Q. Wang, et al. Front Endocrinol (Lausanne). 2014;5:99. PMC4083453, F5
Text mining of the figure suggests these Homo sapiens genes: IDE, USP1, USP2, USP3, USP4, USP5, USP6, USP7, USP8, USP10, USP11, USP12, USP13, USP14, USP15, USP16, USP18, USP19, USP20, USP21, USP22, USP24, USP25, USP26, USP27X, USP28, USP29, USP30, USP31, USP32, USP33, USP34, USP35, USP36, USP37, USP38, USP39, USP40, USP41P, USP42, USP43, USP44, USP45, USP46, USP47, USP48, USP49, USP50, USP51, PAN2, USP53, USP54, USP9X, USP9Y, USPL1, CYLD, USP17L1, USP17L2, IRS1, IRS2

Caption: The possible mechanisms of CRI enhancing insulin action and insulin signaling were shown in figure. The CRI treatment may directly suppress IDE and ubiquitin-proteasome system (UPS) in the liver, and result in reduction of insulin clearance and degradation of proteins (such as IRS-1 and IRS-2) in the downstream of insulin signaling pathway. The consequent of CRI treatment enhances insulin signaling, increases insulin sensitivity, and improves glucose metabolism in insulin-resistant and diabetic conditions.
